Pathway figure: Gut Microbial Dysbiosis and Cognitive Impairment in Bipolar Disorder: Current Evidence
Paper: Gut Microbial Dysbiosis and Cognitive Impairment in Bipolar Disorder: Current Evidence. Wenyu Dai, et al. Front Pharmacol. 2022;13:893567. PMC9168430, F3
Candidate Homo sapiens genes, from OCR of the figure and alias matching: IDO1, AHR, TPH1, MICE
Candidate Mus musculus genes, from OCR of the figure and alias matching: Ido1, Ahr, Tph1

Caption: Dietary tryptophan metabolism follows three major pathways in the gastrointestinal tract: 1) the kynurenine pathway via IDO1, which can be activated by gut microbial dysbiosis; 2) production of serotonin in enteroendocrine cells and indirect regulation of tryptophan availability under the control of gut microbiota; and 3) the direct conversion to AhR ligands by gut microbiota. The figure shows an altered dynamic of the tryptophan metabolic pathway in IBS, BD, and germ-free mice based on the available clinical data. Weights of arrows indicate the strength of pathway activation. IDO1, indoleamine 2,3-dioxygenase 1; TDO, tryptophan 2,3-dioxygenase; TpH1, tryptophan hydroxylase 1; AhR, aryl hydrocarbon receptor.
